probable biotin synthesis protein BioC (PA0503); also called bioC

Organism: Pseudomonas aeruginosa PAO1
Location: Unknown
General function: metabolic process, biotin biosynthetic process
Specific function: carboxyl-O-methyltransferase activity, methyltransferase activity